Regulog: Zur - Actinobacteria
Species: Actinobacteria
Database: RegPrecise 3
Biological process: Zinc homeostasis
Effector: Zinc ion, (Zn2+)
Regulator family: FUR
Regulator type: Transcription factor
Regulation mode: repressor
Genomes: Frankia sp. EAN1pec (5 genes); Streptomyces coelicolor A3(2) (16 genes); Rhodococcus sp. RHA1 (16 genes); Nocardioides sp. JS614 (4 genes); Propionibacterium acnes KPA171202 (13 genes); Brevibacterium linens BL2 (7 genes); Leifsonia xyli subsp. xyli str. CTCB07 (5 genes); Arthrobacter sp. FB24 (4 genes); Janibacter sp. HTCC2649 (4 genes); Acidothermus cellulolyticus 11B (4 genes); Kocuria rhizophila DC2201 (8 genes); Bifidobacterium longum subsp. infantis ATCC 15697 (6 genes); Saccharopolyspora erythraea NRRL 2338 (11 genes); Clavibacter michiganensis subsp. michiganensis NCPPB 382 (12 genes); Actinosynnema mirum DSM 43827 (20 genes); Brachybacterium faecium DSM 4810 (5 genes); Saccharomonospora viridis DSM 43017 (3 genes); Kytococcus sedentarius DSM 20547 (4 genes); Nakamurella multipartita DSM 44233 (5 genes)
Most common sites: AAATGAAAACCGATGTCAACA, CATCGACAACCGTTTTCATTT, TGTTGACAACGGTTTCCATAT, TGTTGAAAATGAGTGTCATGA, TACTGAAAATGAATTCCATTA, TAATGGAATTCATTTTCAGTA

Regulated gene orthologs, most conserved first:
- znuC (Zinc ABC transporter, ATP-binding protein ZnuC): 15 of 19 genomes (SCO2506, RHA1_ro04478, Noca_1936, PPA0616, Lxx25025, JNB_04830, Acel_2087, KRH_09490, Blon_1757, SACE_0452, CMM_2940, Amir_0353, Bfae_17090, Svir_35290, Ksed_11820)
- znuA (Zinc ABC transporter, periplasmic-binding protein ZnuA): 14 of 19 genomes (SCO2505, RHA1_ro04479, Noca_1937, PPA0617, Lxx25040, JNB_04825, Acel_2086, KRH_09480, SACE_0453, CMM_2941, Amir_0352, Bfae_17080, Svir_35300, Ksed_11830)
- znuB (Zinc ABC transporter, inner membrane permease protein ZnuB): 14 of 19 genomes (SCO2507, RHA1_ro04477, Noca_1935, PPA0615, Lxx25020, JNB_04835, Acel_2088, KRH_09500, SACE_0451, CMM_2939, Amir_0354, Bfae_17100, Svir_35280, Ksed_11810)
- zur (Zinc uptake regulation protein Zur): 11 of 19 genomes (Franean1_7263, SCO2508, Noca_1934, BlinB01002696, Lxx25010, JNB_04840, Blon_1974, CMM_2938, Amir_4413, Bfae_17110, Ksed_11800)
- SCO0472 (WD40/YVTN repeat-like-containing domain): 8 of 19 genomes (SCO0472, RHA1_ro02549, BlinB01002689, Arth_4108, KRH_00820, CMM_0178, Bfae_30770, Namu_1070)
- rpmB2 (LSU ribosomal protein L28p): 7 of 19 genomes (SCO3429, RHA1_ro05617, PPA2158, Blon_1965, SACE_0754, Amir_0607, Namu_3856)
- rpmG2 (LSU ribosomal protein L33p): 7 of 19 genomes (SCO3428, RHA1_ro05616, PPA2160, Blon_1966, SACE_0753, Amir_0606, Namu_3855)
- znuA2 (Zinc ABC transporter, periplasmic-binding protein ZnuA): 6 of 19 genomes (Franean1_7253, SCO0473, RHA1_ro02548, BlinB01002690, CMM_0177, Namu_1071)
- znuB2 (Zinc ABC transporter, inner membrane permease protein ZnuB): 6 of 19 genomes (SCO0475, RHA1_ro02546, BlinB01002692, Acel_2089, Blon_1758, CMM_0175)
- rpsN2 (SSU ribosomal protein S14p (S29e)): 5 of 19 genomes (SCO3430, RHA1_ro05615, PPA2161, SACE_0752, Amir_0605)
- rpmE2 (LSU ribosomal protein L31p): 5 of 19 genomes (SCO3427, RHA1_ro05619, PPA2157, SACE_0756, Amir_4415)
- rpmF2 (LSU ribosomal protein L32p): 5 of 19 genomes (SCO0436, RHA1_ro05620, PPA2162, SACE_0757, Amir_4414)
- rpsR2 (SSU ribosomal protein S18p): 4 of 19 genomes (SCO3425, RHA1_ro05614, SACE_0751, Amir_0604)
- SCO00474 (WD40/YVTN repeat-like-containing domain): 4 of 19 genomes (SCO0474, RHA1_ro02547, BlinB01002691, CMM_0176)
- rpmJ2 (50S ribosomal protein L36): 4 of 19 genomes (Lxx20595, Arth_3254, SACE_4627, CMM_0025)
- yciC (Putative metal chaperone, involved in Zn homeostasis, GTPase of COG0523 family): 3 of 19 genomes (SCO3426, SACE_0755, Amir_4416)
- yciC2 (Putative metal chaperone, involved in Zn homeostasis, GTPase of COG0523 family): 3 of 19 genomes (BlinB01002697, KRH_17280, CMM_0314)
- yciC3 (Putative metal chaperone, involved in Zn homeostasis, GTPase of COG0523 family): 2 of 19 genomes (RHA1_ro05533, Amir_4773)
- znuC4 (Zinc ABC transporter, ATP-binding protein ZnuC): 2 of 19 genomes (RHA1_ro02545, CMM_0174)
- sapD (Conserved hypothetical protein CHP03773, ABC transporter-like): 2 of 19 genomes (PPA1500, Amir_4776)
- troA (Zinc ABC transporter, periplasmic-binding protein ZnuA): 2 of 19 genomes (PPA1501, Amir_4768)
- DIP0440 (Zinc ABC transporter, ATP-binding protein ZnuC): 2 of 19 genomes (PPA1503, Amir_4770)
- DIP0441 (Zinc ABC transporter, inner membrane permease protein ZnuB): 2 of 19 genomes (PPA1504, Amir_4771)
- SCE9.38 (possible membrane protein): 1 of 19 genomes (SCO3431)
- DIP0439 (Surface-anchored repeat, actinobacteria): 1 of 19 genomes (PPA1502)
- yciC4 (Putative metal chaperone, involved in Zn homeostasis, GTPase of COG0523 family): 1 of 19 genomes (BlinB01002695)
- znuA4 (Zinc ABC transporter, periplasmic-binding protein ZnuA): 1 of 19 genomes (Blon_1963)
- Amir_4774 (protein of unknown function DUF916 cell surface putative): 1 of 19 genomes (Amir_4774)
